Organism: Streptococcaceae
Source: RegPrecise 3
Regulator type: Transcription factor
Regulation mode: repressor
Genomes: Streptococcus pyogenes M1 GAS (13 genes); Streptococcus pneumoniae TIGR4 (13 genes); Streptococcus agalactiae 2603V/R (13 genes); Streptococcus mutans UA159 (13 genes); Streptococcus uberis 0140J (13 genes); Lactococcus lactis subsp. cremoris SK11 (10 genes); Lactococcus lactis subsp. lactis Il1403 (7 genes); Streptococcus thermophilus CNRZ1066 (13 genes); Streptococcus mitis B6 (13 genes); Streptococcus sanguinis SK36 (13 genes); Streptococcus suis 05ZYH33 (14 genes); Streptococcus gordonii str. Challis substr. CH1 (5 genes); Streptococcus dysgalactiae subsp. equisimilis GGS_124 (13 genes); Streptococcus equi subsp. zooepidemicus MGCS10565 (10 genes); Streptococcus gallolyticus UCN34 (13 genes)
Most common sites: AGTTTGATTATCAAATT, AATTTGATTGTCAAAGT, AGTTTGACTGTCAAATT, GTTTTGTATATCAAAAT, ATTTTGATATACAAAAC, AGTTTGACTGTCAAAGT

Regulated gene orthologs, most conserved first:
- fabD (Malonyl CoA-acyl carrier protein transacylase (EC 2.3.1.39)): 14 of 15 genomes (SPy1750, SP_0420, SAG0347, SMU.1741, SUB1497, LACR_0823, L0184, str0386, smi_1681, SSA_1937, SSU05_1804, SDEG_1819, Sez_0409, GALLO_0338)
- fabG (3-oxoacyl-[acyl-carrier protein] reductase (EC 1.1.1.100)): 14 of 15 genomes (SPy1749, SP_0421, SAG0348, SMU.1740, SUB1496, LACR_0824, L0185, str0387, smi_1680, SSA_1936, SSU05_1803, SDEG_1818, Sez_0410, GALLO_0339)
- fabF (3-oxoacyl-[acyl-carrier-protein] synthase, KASII (EC 2.3.1.41)): 14 of 15 genomes (SPy1748, SP_0422, SAG0349, SMU.1739, SUB1495, LACR_0825, L0186, str0388, smi_1679, SSA_1935, SSU05_1802, SDEG_1817, Sez_0411, GALLO_0340)
- accB (Biotin carboxyl carrier protein of acetyl-CoA carboxylase (EC 6.4.1.2)): 14 of 15 genomes (SPy1747, SP_0423, SAG0350, SMU.1738, SUB1494, LACR_0826, L0187, str0389, smi_1678, SSA_1934, SSU05_1801, SDEG_1816, Sez_0412, GALLO_0341)
- fabZ ((3R)-hydroxymyristoyl-[acyl carrier protein] dehydratase (EC 4.2.1.-)): 14 of 15 genomes (SPy1746, SP_0424, SAG0351, SMU.1737, SUB1493, LACR_0827, L0188, str0390, smi_1677, SSA_1933, SSU05_1800, SDEG_1815, Sez_0413, GALLO_0342)
- fabK (Enoyl-[acyl-carrier-protein] reductase [FMN] (EC 1.3.1.9)): 13 of 15 genomes (SPy1751, SP_0419, SAG0346, SMU.1742c, SUB1498, str0385, smi_1682, SSA_1938, SSU05_1805, SGO_1695, SDEG_1820, Sez_0408, GALLO_0337)
- fabM (enoyl-CoA hydratase): 13 of 15 genomes (SPy1758, SP_0415, SAG0342, SMU.1746c, SUB1502, str0380, smi_1686, SSA_1942, SSU05_1809, SGO_1700, SDEG_1824, Sez_0404, GALLO_0333)
- fabT (Fatty acid biosynthesis transcriptional regulator FabT, MarR family): 13 of 15 genomes (SPy1755, SP_0416, SAG0343, SMU.1745c, SUB1501, str0381, smi_1685, SSA_1941, SSU05_1808, SGO_1699, SDEG_1823, Sez_0405, GALLO_0334)
- fabH (3-oxoacyl-[acyl-carrier-protein] synthase, KASIII (EC 2.3.1.41)): 13 of 15 genomes (SPy1754, SP_0417, SAG0344, SMU.1744, SUB1500, str0382, smi_1684, SSA_1940, SSU05_1807, SGO_1698, SDEG_1822, Sez_0406, GALLO_0335)
- acpP (Acyl carrier protein): 13 of 15 genomes (SPy1753, SP_0418, SAG0345, SMU.1743, SUB1499, str0384, smi_1683, SSA_1939, SSU05_1806, SGO_1697, SDEG_1821, Sez_0407, GALLO_0336)
- accC (Biotin carboxylase of acetyl-CoA carboxylase (EC 6.3.4.14)): 12 of 15 genomes (SPy1745, SP_0425, SAG0352, SMU.1736, SUB1492, LACR_0828, str0391, smi_1676, SSA_1932, SSU05_1799, SDEG_1814, GALLO_0343)
- accD (Acetyl-coenzyme A carboxyl transferase beta chain (EC 6.4.1.2)): 12 of 15 genomes (SPy1744, SP_0426, SAG0353, SMU.1735, SUB1491, LACR_0829, str0392, smi_1675, SSA_1931, SSU05_1798, SDEG_1813, GALLO_0344)
- accA (Acetyl-coenzyme A carboxyl transferase alpha chain (EC 6.4.1.2)): 12 of 15 genomes (SPy1743, SP_0427, SAG0354, SMU.1734, SUB1490, LACR_0830, str0393, smi_1674, SSA_1930, SSU05_1796, SDEG_1812, GALLO_0345)
- fabI (Enoyl-[acyl-carrier-protein] reductase [NADH] (EC 1.3.1.9)): 2 of 15 genomes (LACR_0587, L161132)

Regulog: FabT - Streptococcaceae
Biological process: Fatty acid biosynthesis
Effector: Long-chain acyl-ACP
Regulator family: MarR
